MNXR203840: reaction in the MetaNetX namespace

Reaction: H(+) + aflatoxin B1 dialdehyde + NADPH = NADP(+) + aflatoxin B1 C(8)-monoaldehyde
Mass and charge balanced.
Compounds:
- H(+) (MNXM1; mnx:PROTON), H, charge 1, SMILES [H+]
- aflatoxin B1 dialdehyde (MNXM735520; chebi:133967), C17H13O8, charge -1, SMILES COC1=C2C3=C(C(=O)CC3)C(=O)OC2=C(C(C=O)C(O)C=O)C([O-])=C1
- NADPH (MNXM738702; chebi:57783), C21H26N7O17P3, charge -4, SMILES NC(=O)C1=CN([C@@H]2O[C@H](COP(=O)([O-])OP(=O)([O-])OC[C@H]3O[C@@H](N4C=NC5=C4N=CN=C5N)[C@H](OP(=O)([O-])[O-])[C@@H]3O)[C@@H](O)[C@H]2O)C=CC1
- NADP(+) (MNXM5; chebi:58349), C21H25N7O17P3, charge -3, SMILES NC(=O)C1=CC=C[N+]([C@@H]2O[C@H](COP(=O)([O-])OP(=O)([O-])OC[C@H]3O[C@@H](N4C=NC5=C4N=CN=C5N)[C@H](OP(=O)([O-])[O-])[C@@H]3O)[C@@H](O)[C@H]2O)=C1
- aflatoxin B1 C(8)-monoaldehyde (MNXM9522; chebi:233588), C17H15O8, charge -1, SMILES COC1=C2C3=C(C(=O)CC3)C(=O)OC2=C(C(CO)C(O)C=O)C([O-])=C1

The same reaction in each source database:
- Rhea 84059: aflatoxin B1 dialdehyde + NADPH + H(+) = aflatoxin B1 C(8)-monoaldehyde + NADP(+)
